Text mining of the figure suggests these Homo sapiens genes: PLG, PRKCA, MDM2, SEC14L2, PARP1, KCNH2, GSK3B, CSNK2A1, ESR1, AURKA, STS, CCND1, ADAM17, TYMS, NR3C2, F10, CHEK2, CHEK1, CTSD, MMP12, HSPA8, PDE4D, ALB, DHFR, PLAU, POR, PLK1, GSTP1, MTOR, PIK3CG, ALDH2, SRC, TTPA, AKT1, GSR, EGFR, PRKCI, CCR1, HMGCR, PTPN11, TNNT2, PRKCE, FGFR1, IGF1R

Caption: Compound–target–pathway interaction network. Pink represents the target, green represents CNI1-4, and blue represents the signaling pathway
Paper: Molecular Mechanisms of Reversal of Multidrug Resistance in Breast Cancer by Inhibition of P-gp by Cytisine N-Isoflavones Derivatives Explored Through Network Pharmacology, Molecular Docking, and Molecular Dynamics. Chuangchuang Xiao, et al. Int J Mol Sci. 2025 Apr;26(8). PMC12027943, F5
Pathway figure: Compound–target–pathway interaction network
